Organism: Homo sapiens

Complexes listed under this subunit:
[this subunit] x2 [PDB; PDB:3vww, PDB:4ef0, PDB:4gwr]

Subunit: PDIA6